Protoporphyrin-IX biosynthesis in Yersinia pestis (strain Pestoides F)

Class: Porphyrin-containing compound metabolism

Sub-pathway: 5-aminolevulinate from L-glutamyl-tRNA(Glu)
Step 1 of 2: Glutamyl-tRNA reductase, gene hemA (YPDSF_1102), UniProt A4TJN8, EC 1.2.1.70
  (S)-4-amino-5-oxopentanoate + tRNA(Glu) + NADP(+) = L-glutamyl-tRNA(Glu) + NADPH + H(+) [RHEA:12344]
  Function: Catalyzes the NADPH-dependent reduction of glutamyl-tRNA(Glu) to glutamate 1-semialdehyde (GSA).
  Evidence for the pathway: by sequence model
Step 2 of 2: Glutamate-1-semialdehyde 2,1-aminomutase, gene hemL (YPDSF_2968), UniProt A4TPW6, EC 5.4.3.8
  (S)-4-amino-5-oxopentanoate = 5-aminolevulinate [RHEA:14265]
  Cofactors: pyridoxal 5'-phosphate
  Location: Cytoplasm
  Evidence for the pathway: by sequence model

Sub-pathway: coproporphyrinogen-III from 5-aminolevulinate
Step 2 of 4: Porphobilinogen deaminase, gene hemC (YPDSF_3467), UniProt A4TRA8, EC 2.5.1.61
  4 porphobilinogen + H2O = hydroxymethylbilane + 4 NH4(+) [RHEA:13185]
  Cofactors: dipyrromethane
  Function: Tetrapolymerization of the monopyrrole PBG into the hydroxymethylbilane pre-uroporphyrinogen in several discrete steps.
  Evidence for the pathway: by sequence model
Step 4 of 4: Uroporphyrinogen decarboxylase, gene hemE (YPDSF_3732), UniProt A4TS20, EC 4.1.1.37
  uroporphyrinogen III + 4 H(+) = coproporphyrinogen III + 4 CO2 [RHEA:19865]
  Location: Cytoplasm
  Function: Catalyzes the decarboxylation of four acetate groups of uroporphyrinogen-III to yield coproporphyrinogen-III.
  Evidence for the pathway: by sequence model

Sub-pathway: protoporphyrinogen-IX from coproporphyrinogen-III (O2 route)
Step 1 of 1: Oxygen-dependent coproporphyrinogen-III oxidase, gene hemF (YPDSF_2137), UniProt A4TMK2, EC 1.3.3.3
  coproporphyrinogen III + O2 + 2 H(+) = protoporphyrinogen IX + 2 CO2 + 2 H2O [RHEA:18257]
  Cofactors: a divalent metal cation
  Location: Cytoplasm
  Evidence for the pathway: by sequence model
